Pathway figure: Contribution of the Rho–ROCK signaling pathway and BMPER to high glucose-induced ALP activation in HCASMCs
Paper: Involvement of Rho-associated protein kinase (ROCK) and bone morphogenetic protein-binding endothelial cell precursor-derived regulator (BMPER) in high glucose-increased alkaline phosphatase expression and activity in human coronary artery smooth muscle cells. Yuya Terao, et al. Cardiovasc Diabetol. 2015;14:104. PMC4534147, F7
Automatic matches of the figure's words to Homo sapiens gene names (unchecked): RHO, RHOD, RHOA, RHOB, RHOC, BMPER, ROCK1, ROCK2, ALPP, ATHS, SLPI, CCL27, ATRNL1, PDLIM3, NAT10, ASRGL1

Caption: Contribution of the Rho–ROCK signaling pathway and BMPER to high glucose-induced ALP activation in HCASMCs. There are at least two independent pathways in high glucose-induced ALP activation in HCASMCs: the Rho–ROCK signaling pathway and the BMPER-dependent pathway.
